Organism: Mus musculus

Receptors in cell-cell communication lists:
- Chrm3 (Muscarinic acetylcholine receptor M3): listed by OmniPath ligrecextra

Ligand: A2A9U8